RHEA:20401: beta-lactamase

Enzyme classification: EC 3.5.2.6, beta-lactamase
Equation: a beta-lactam + H2O = a substituted beta-amino acid
Participants:
- a beta-lactam [β-lactam]: CHEBI:35627; formula C3H2NOR3, charge 0; SMILES *C1C(=O)N(*)C1*
- H2O [water]: CHEBI:15377; formula H2O, charge 0; SMILES O
- a substituted beta-amino acid [substituted β-amino acid zwitterion]: CHEBI:140347; formula C3H4NO2R3, charge 0; SMILES *[NH2+]C(*)C(*)C(=O)[O-]
Reaction SMILES (left to right): *C1C(=O)N(*)C1*.[H]O[H]>>*[NH2+]C(*)C(*)C(=O)[O-]
Status: approved, chemically balanced.
Gene Ontology function: GO:0008800 beta-lactamase activity
Cross-references: EcoCyc BETA-LACTAMASE-RXN; MetaCyc BETA-LACTAMASE-RXN; KEGG R03743

Enzymes curated in Swiss-Prot (181 proteins, 78 organisms):
- Acinetobacter baumannii: OXA-58, Beta-lactamase OXA-58 (Q2TR58; experimental; PMID:15616297, PMID:26459904, PMID:26701320); OXA-23, Beta-lactamase OXA-23 (Q9L4P2; experimental; PMID:23877677, PMID:24012371, PMID:30530607, PMID:35420470)
- Aeromonas hydrophila: cphA, Metallo-beta-lactamase type 2 (P26918; experimental; PMID:15588826, PMID:17307979, PMID:19651913, PMID:2327760); aer1, Beta-lactamase AER-1 (Q44056; by sequence model)
- Bacteroides fragilis: ccrA, Metallo-beta-lactamase type 2 (P25910; experimental; PMID:9712862)
- Chryseobacterium indologenes (Flavobacterium indologenes): IND-1, Metallo-beta-lactamase IND-1 (Q9X482; experimental; PMID:10077836)
- Citrobacter amalonaticus: bla, Beta-lactamase CTX-M-8 (Q9RMT4; experimental; PMID:10858358)
- Elizabethkingia meningoseptica (Chryseobacterium meningosepticum): blaB1, Metallo-beta-lactamase type 2 (O08498; experimental; PMID:9576862); blaB3, Metallo-beta-lactamase type 2 (Q9K303; by similarity); blaB8, Metallo-beta-lactamase type 2 (Q9KJA7; by similarity); blaB7, Metallo-beta-lactamase type 2 (Q9KJA8; by similarity); blaB5, Metallo-beta-lactamase type 2 (Q9KJA9; by similarity); blaB6, Metallo-beta-lactamase type 2 (Q9KJB0; by similarity); blaB2, Metallo-beta-lactamase type 2 (Q9RB01; by similarity); blaB4, Metallo-beta-lactamase type 2 (Q9XBN7; by similarity)
- Escherichia coli: bla, Beta-lactamase CTX-M-14 (A0A649V088; experimental; PMID:26169409, PMID:26282414); bla, Beta-lactamase CTX-M-97 (E1ANH6; by sequence model); bla, Beta-lactamase SHV-8 (O08337; by sequence model); bla, Beta-lactamase Toho-2 (O69395; by sequence model); bla, Beta-lactamase OXA-2 (P0A1V9; by sequence model); bla, Beta-lactamase SHV-2 (P0A9Z7; by sequence model); bla, Beta-lactamase SHV-1 (P0AD63; by sequence model); OXA-1, Beta-lactamase OXA-1 (P13661; experimental; PMID:11353602, PMID:19485421, PMID:20086146); bla, Beta-lactamase CTX-M-1 (P28585; experimental; PMID:1633193, PMID:18281307, PMID:21730121); bla, Beta-lactamase OXA-7 (P35695; by sequence model); bla, Beta-lactamase TEM (P62593; by sequence model); bla, Beta-lactamase Toho-1 (Q47066; by sequence model); VIM-2, Metallo-beta-lactamase VIM-2 (Q5U7L7; experimental; PMID:20498317, PMID:24965651, PMID:31744917); bla, Beta-lactamase CTX-M-25 (Q8KSA6; experimental; PMID:15561863); bla, Beta-lactamase SHV-34 (Q93LM8; by sequence model); bla, Beta-lactamase SHV-24 (Q9S169; by sequence model)
- Escherichia coli (strain K12): ampC, Beta-lactamase (P00811; experimental; PMID:12323371, PMID:3264154, PMID:3264155, PMID:6998377); dacA, D-alanyl-D-alanine carboxypeptidase DacA (P0AEB2)
- Escherichia coli O25b:H4: bla, Beta-lactamase CTX-M-15 (A0A5R8T042; experimental; PMID:28069651, PMID:29941650, PMID:35515906, PMID:35563620)
- Helicobacter pylori (strain ATCC 700392 / 26695) (Campylobacter pylori): hcpD, Putative beta-lactamase HcpD (O24968); hcpA, Beta-lactamase HcpA (O25001; experimental; PMID:10748053); hcpE, Putative beta-lactamase HcpE (O25021); hcpB, Beta-lactamase HcpB (O25103; experimental; PMID:11777911); hcpC, Putative beta-lactamase HcpC (O25728)
- Homo sapiens (Human): DPEP1, Dipeptidase 1 (P16444; experimental; PMID:32325220, PMID:6334084); MBLAC2, Acyl-coenzyme A thioesterase MBLAC2 (Q68D91; experimental; PMID:31434986); DCLRE1A, DNA cross-link repair 1A protein (Q6PJP8; experimental; PMID:31434986); DCLRE1B, 5' exonuclease Apollo (Q9H816; experimental; PMID:31434986)
- Klebsiella aerogenes (Enterobacter aerogenes): bla, Beta-lactamase OXA-9 (P0A3M4; by sequence model); blaCMY-10, Beta-lactamase CMY-10 (Q99QC1; experimental; PMID:16677302, PMID:28242658)
- Klebsiella pneumoniae: blaNDM-1, Metallo-beta-lactamase type 2 (C7C422; experimental; PMID:19770275); blaCMY-4, Beta-lactamase CMY-4 (O53044; by sequence model); Beta-lactamase (P05192; by sequence model); bla, Beta-lactamase SHV-5 (P0A3M1; by sequence model); bla, Beta-lactamase OXA-9 (P0A3M3; by sequence model); bla, Beta-lactamase SHV-2 (P0A9Z8; by sequence model); bla, Beta-lactamase SHV-1 (P0AD64; experimental; PMID:10231522, PMID:19351161, PMID:22908166, PMID:23252553); bla, Beta-lactamase SHV-3 (P30896; by sequence model); bla, Beta-lactamase SHV-4 (P37323; by sequence model); blaCMY-1, Beta-lactamase CMY-1 (P71420; experimental; PMID:16189104); bla, Beta-lactamase SHV-6 (P96348; by sequence model); blaGES-5, Beta-lactamase GES-5 (Q09HD0; experimental; PMID:20696873, PMID:27590339); blaCMY-2, Beta-lactamase CMY-2 (Q48434; experimental; PMID:16189104, PMID:23318801, PMID:28665771); OXA-48, Beta-lactamase OXA-48 (Q6XEC0; experimental; PMID:14693513, PMID:19477418, PMID:27073009, PMID:38161376); bla, Beta-lactamase SHV-29 (Q9AHN9; by sequence model); KPC-2, Carbapenem-hydrolyzing beta-lactamase KPC-2 (Q9F663; experimental; PMID:11257029, PMID:33257320); ges-1, Beta-lactamase GES-1 (Q9KJY7; experimental; PMID:10681329, PMID:12936982, PMID:19656947, PMID:20696873, PMID:29507065); bla, Beta-lactamase SHV-13 (Q9S424; by sequence model)
- Mus musculus (Mouse): Dpep1, Dipeptidase 1 (P31428; experimental; PMID:12738806); Mblac2, Acyl-coenzyme A thioesterase MBLAC2 (Q8BL86; by similarity); Dclre1b, 5' exonuclease Apollo (Q8C7W7; by similarity); Dclre1a, DNA cross-link repair 1A protein (Q9JIC3; by similarity)
- Mycobacterium tuberculosis (strain ATCC 25177 / H37Ra): blaC, Beta-lactamase (A5U493; experimental; PMID:9624479)
- Mycobacterium tuberculosis (strain ATCC 25618 / H37Rv): lipL, Esterase/beta-lactamase LipL (P71778; experimental; PMID:26672466); rnj, Ribonuclease J (P9WGZ9); blaC, Beta-lactamase (P9WKD3; experimental; PMID:16870770, PMID:17915954, PMID:19251630, PMID:20353175)
- Pseudomonas aeruginosa: bla, Beta-lactamase OXA-18 (O07293; experimental; PMID:9333046); bla, Beta-lactamase OXA-20 (O84955; by sequence model); blaVEB-1, Beta-lactamase VEB-1 (O87489; experimental; PMID:10049269); bla, Beta-lactamase SHV-5 (P0A3M2; by sequence model); OXA-10, Beta-lactamase OXA-10 (P14489; experimental; PMID:11724923, PMID:19860471, PMID:30397053, PMID:8215276); pse4, Beta-lactamase PSE-4 (P16897; by sequence model); PER-1, Extended-spectrum beta-lactamase PER-1 (P37321; experimental; PMID:10325401, PMID:8517722, PMID:9494118); carB3, Beta-lactamase CARB-3 (P37322; by sequence model); bla, Beta-lactamase OXA-5 (Q00982; by sequence model); lcr1, Beta-lactamase LCR-1 (Q00983; by sequence model); pse1, Beta-lactamase PSE-1 (Q03170; by sequence model); bla, Beta-lactamase OXA-11 (Q06778; by sequence model); carB4, Beta-lactamase CARB-4 (Q51355; by sequence model); bla, Beta-lactamase OXA-3 (Q51429; by sequence model); bla, Beta-lactamase OXA-15 (Q51574; experimental; PMID:9087490); bla-imp13, Metallo-beta-lactamase type 2 (Q7WYA8; experimental; PMID:20974864, PMID:32205343); VIM-7, Metallo-beta-lactamase VIM-7 (Q840P9; experimental; PMID:18559652); blaGES-2, Beta-lactamase GES-2 (Q93F76; experimental; PMID:11502535, PMID:19656947, PMID:20696873, PMID:21220532, PMID:25485972); bla, Beta-lactamase OXA-19 (Q9R976; by sequence model)
- Pseudomonas aeruginosa (strain ATCC 15692 / DSM 22644 / CIP 104116 / JCM 14847 / LMG 12228 / 1C / PRS 101 / PAO1): VIM-1, Metallo-beta-lactamase VIM-1 (A0A0F7KYQ8; experimental; PMID:15561840, PMID:28971872); ampC, Beta-lactamase (P24735; experimental; PMID:16251297)
- Pseudomonas fluorescens: ampC, Beta-lactamase (P85302; experimental)
- Serratia marcescens: ampC, Beta-lactamase (P18539; by sequence model); SME-1, Beta-lactamase SME-1 (P52682; experimental; PMID:11036019, PMID:8092824); Metallo-beta-lactamase IMP-1 (P52699; experimental; PMID:10898670, PMID:15788415, PMID:15892033, PMID:8141584)
- Stenotrophomonas maltophilia (Pseudomonas maltophilia) (Xanthomonas maltophilia): Metallo-beta-lactamase L1 type 3 (P52700; experimental; PMID:3931629); Beta-lactamase L2 (P96465; by sequence model)
- Acinetobacter radioresistens: blaOXA-133, Beta-lactamase OXA-133 (B3U538; by similarity)
- Actinobacillus pleuropneumoniae (Haemophilus pleuropneumoniae): rob1, Beta-lactamase ROB-1 (P67920; by sequence model)
- Ailuropoda melanoleuca (Giant panda): DCLRE1B, 5' exonuclease Apollo (D2H8V8; by similarity)
- Amycolatopsis lactamdurans (Nocardia lactamdurans): bla, Beta-lactamase (Q06316; by sequence model)
- Bacillus amyloliquefaciens (Bacillus velezensis): penP, Beta-lactamase (Q44674; by sequence model)
- Bacillus cereus: blaY, Beta-lactamase 1 (P00809; by sequence model); blm, Metallo-beta-lactamase type 2 (P04190; by similarity); blaZ, Beta-lactamase 3 (P06548; by sequence model); penPC, Beta-lactamase 1 (P10424; by sequence model); Metallo-beta-lactamase type 2 (P14488; by similarity)
- Bacillus licheniformis: penP, Beta-lactamase (P00808; by sequence model)
- Bacillus mycoides: blaCI, Beta-lactamase 1 (P28018; by sequence model)
- Bacillus sp. (strain 170): Metallo-beta-lactamase type 2 (P10425; by similarity)
- Bacillus subtilis (strain 168): penP, Beta-lactamase (P39824; by sequence model); ybxI, Probable beta-lactamase YbxI (P54427; by sequence model)
- Bacillus thuringiensis: bla, Beta-lactamase (Q45726; by sequence model)
- Bacteroides uniformis: cblA, Beta-lactamase (P30898; by sequence model)
- Bos taurus (Bovine): MBLAC2, Acyl-coenzyme A thioesterase MBLAC2 (A5PJT0; by similarity); DPEP1, Dipeptidase 1 (Q3SZM7; by similarity)
- Burkholderia multivorans (strain ATCC 17616 / 249): penA, Beta-lactamase (Q02940; by sequence model)
- Citrobacter freundii: ampC, Beta-lactamase (P05193; by sequence model)
- Citrobacter koseri (Citrobacter diversus): Beta-lactamase (P22390; by sequence model)
- Danio rerio (Zebrafish) (Brachydanio rerio): dclre1b, 5' exonuclease Apollo (B0V2S2; by similarity)
- Enterobacter cloacae: ampC, Beta-lactamase (P05364; by sequence model); Beta-lactamase Ohio-1 (P18251; by sequence model); nmcA, Imipenem-hydrolyzing beta-lactamase (P52663)
- Gallus gallus (Chicken): MBLAC2, Acyl-coenzyme A thioesterase MBLAC2 (Q5F336; by similarity); DCLRE1B, 5' exonuclease Apollo (Q5QJC3; by similarity); DCLRE1A, DNA cross-link repair 1A protein (Q5QJC4; by similarity)
- Haemophilus influenzae: rob1, Beta-lactamase ROB-1 (P67918; by sequence model)
- Helicobacter pylori (strain J99 / ATCC 700824) (Campylobacter pylori J99): hcpC, Putative beta-lactamase HcpC (Q9ZKB5); hcpE, Putative beta-lactamase HcpE (Q9ZMJ9); hcpA, Beta-lactamase HcpA (Q9ZMM1); hcpD, Putative beta-lactamase HcpD (Q9ZMS0)
- Kitasatospora aureofaciens (Streptomyces aureofaciens): bla, Beta-lactamase (P10509; by sequence model)
- Klebsiella oxytoca: bla, Beta-lactamase OXY-1 (P22391; by sequence model); bla, Beta-lactamase OXY-2 (P23954; by sequence model); blaT-12b, Beta-lactamase TEM-12 (Q48406; by sequence model); bla, Beta-lactamase SHV-46 (Q848S4; by sequence model); bla, Carbapenem-hydrolyzing beta-lactamase KPC (Q848S6)
- Klebsiella pneumoniae subsp. ozaenae: bla, Beta-lactamase SHV-2 (P0A9Z9; by sequence model)
- Lysobacter lactamgenus: Beta-lactamase (Q48743; by sequence model)
- Mannheimia haemolytica (Pasteurella haemolytica): rob1, Beta-lactamase ROB-1 (P67919; by sequence model)
- Moraxella catarrhalis (Branhamella catarrhalis): bla, Beta-lactamase BRO-1 (Q59514)
- Morganella morganii (Proteus morganii): ampC, Beta-lactamase (P94958; by sequence model)
- Mycobacterium bovis (strain ATCC BAA-935 / AF2122/97): blaC, Beta-lactamase (P0A5I7; by similarity)
- Mycobacterium tuberculosis (strain CDC 1551 / Oshkosh): blaC, Beta-lactamase (P9WKD2; by similarity)
- Mycolicibacterium fortuitum (Mycobacterium fortuitum): blaF, Beta-lactamase (Q59517; by sequence model)
- Nocardia asteroides: bla, Beta-lactamase AST-1 (Q9EZQ7; by sequence model)
- Nocardia farcinica (strain IFM 10152): bla, Beta-lactamase FAR-1 (Q5YXD6; by sequence model)
- Oryctolagus cuniculus (Rabbit): DPEP1, Dipeptidase 1 (P31429; by similarity)
- Ovis aries (Sheep): DPEP1, Dipeptidase 1 (P43477; by similarity)
- Phocaeicola vulgatus (Bacteroides vulgatus): cfxA, Beta-lactamase (P30899; by sequence model)
- Proteus mirabilis: blaP, Beta-lactamase (P30897; by sequence model)
- Proteus vulgaris: blaB, Beta-lactamase (P52664; by sequence model); Beta-lactamase (P80298; by sequence model)
- Providencia stuartii: ampC, Beta-lactamase (O69773; by sequence model)
- Psychrobacter immobilis: ampC, Beta-lactamase (O05465; by sequence model)
- Rattus norvegicus (Rat): Dpep1, Dipeptidase 1 (P31430; by similarity); Dclre1b, 5' exonuclease Apollo (Q4KLY6; by similarity)
- Rhodobacter capsulatus (Rhodopseudomonas capsulata): Beta-lactamase (P14171; by sequence model)
- Salmonella typhi: bla, Beta-lactamase TEM (P62594; by sequence model)
- Salmonella typhimurium: bla, Beta-lactamase CTX-M-4 (O33807; by sequence model); bla, Beta-lactamase CTX-M-5 (O65975; by sequence model); bla, Beta-lactamase CTX-M-6 (O65976; by sequence model); bla, Beta-lactamase OXA-2 (P0A1V8; by sequence model); bla, Beta-lactamase SHV-2 (P0AA00; by sequence model); bla, Beta-lactamase CTX-M-2 (P74841; by sequence model)
- Serratia fonticola: Beta-lactamase (P80545)
- Staphylococcus aureus: blaZ, Beta-lactamase (P00807; by sequence model)
- Streptomyces albus G: Beta-lactamase (P14559; by sequence model)
- Streptomyces badius: Beta-lactamase (P35391; by sequence model)
- Streptomyces cacaoi: blaU, Beta-lactamase 2 (P14560; by sequence model); blaL, Beta-lactamase 1 (Q03680; by sequence model)
- Streptomyces cellulosae: bla, Beta-lactamase (Q06650; by sequence model)
- Streptomyces fradiae (Streptomyces roseoflavus): blaF, Beta-lactamase (P35392)
- Streptomyces griseus: Beta-lactamase (P81173; by sequence model)
- Streptomyces lavendulae: Beta-lactamase (P35393; by sequence model)
- Sus scrofa (Pig): DPEP1, Dipeptidase 1 (P22412; by similarity)
- Trichophyton mentagrophytes (strain ATCC MYA-4681 / CBS 112371) (Arthroderma benhamiae): ARB_00930, Beta-lactamase-like protein ARB_00930 (D4AXL1; by sequence model)
- Vibrio cholerae: carB6, Beta-lactamase CARB-6 (P81781; by sequence model)
- Yersinia enterocolitica: ampC, Beta-lactamase (P45460; by sequence model); blaA, Beta-lactamase (Q01166; by sequence model)

Literature: PMID:17915954, PMID:9576862, PMID:15588826, PMID:17307979, PMID:2327760, PMID:9712862, PMID:16870770, PMID:20353175, PMID:19651913, PMID:8141584, PMID:9624479, PMID:19251630, PMID:19770275, PMID:3931629
